Reaction: 3-indoleglyoxylic acid (MNXM11880) + a reduced two electron carrier (MNXM36) = indole-3-glyoxal (MNXM8734) + Acceptor (MNXM8975) + H2O (WATER)
Not balanced or not checked.

The same reaction in each source database:
- MetaCyc: (indol-3-yl)glyoxal + H2O + an oxidized electron carrier => 2-(indol-3-yl)-2-oxoacetate + a reduced two electron carrier + H+
- ModelSEED: H2O + 3-indoleglyoxal + Acceptor = H+ + Donor-H2 + indole-3-glyoxylate

Names: RXN-5445.c; aldehyde dehydrogenase [NAD(P)(+)]
EC numbers: 1.2.1; 1.2.1.5 (aldehyde dehydrogenase [NAD(P)(+)])
Source identifiers: MetaCyc RXN-5445, ModelSEED rxn24080
MetaNetX MNXR121807
